ACACA: innate immunity interactions
Curated in InnateDB. Organism: Homo sapiens.

ACACA interacts with IKBKAP (physical association). anti tag coimmunoprecipitation, embryonic kidney cell line, PMID 18303054; affinity chromatography technology, PMID 18303054
RNF2 interacts with ACACA (physical association). anti bait coimmunoprecipitation, epithelial cell, prostate gland, PMID 24457600; affinity chromatography technology, PMID 24457600
SUZ12 interacts with ACACA (physical association). anti bait coimmunoprecipitation, epithelial cell, prostate gland, PMID 24457600; affinity chromatography technology, PMID 24457600